Possible Homo sapiens genes, matched automatically to the figure's text: HIF1A, SRC, TRB, CTNNB1, MTOR

Caption: Thyroid hormone-signaling pathway.
Paper: Thyroid Hormones as Renal Cell Cancer Regulators. Łukasz Szymański, et al. J Signal Transduct. 2016;2016:1362407. PMC4808550, Figure 1
Pathway figure: Thyroid hormone-signaling pathway
